Clec2h (MGI:MGI:2136934)
Organism: Mus musculus
Type: Gene Ontology causal activity model

Annotated activities:
- Clec2h has carbohydrate binding [PMID 11398965]
- Clec2h acts causally upstream of or within cellular defense response [PMID 11398965]
- Clec2h has natural killer cell lectin-like receptor binding; input Klrb1f [PMID 21409442]
- Clec2h has transmembrane signaling receptor activity [PMID 11398965]
Other statements:
- Clec2h (located in plasma membrane) [PMID 11398965]